Relations of Homo sapiens MAGEA8 in Comparative Toxicogenomics Database, through Pathway Commons
This database curates links between chemicals and genes. Its gene-to-gene pairs are inferred by rule, often only because both genes are linked to the same chemical, so the cited papers may not show a direct effect.

MAGEA8 has its expression controlled by ESR2 [PMID 19059307].
MAGEA8 is affected by 5-aza-2'-deoxycytidine [PMID 21856257]; CGP 52608 [PMID 28238834]; Resveratrol [PMID 23557933]; benzo[a]pyrene [PMID 27901495]; bis(2-ethylhexyl) phthalate [PMID 31163220]; perfluorohexanesulfonic acid [PMID 25812627]; perfluorononanoic acid [PMID 25812627]; perfluorooctane-1-sulfonic acid [PMID 25812627]; perfluorooctanoic acid [PMID 25812627]; raloxifene hydrochloride [PMID 14699072, 19059307]; tamoxifen [PMID 14699072, 19059307].
MAGEA8 is in a complex with RORA.